MNXR179268: 1.14.13.70-RXN

Reaction: 4alpha-methyl-5alpha-ergosta-8,14,24(28)-trien-3beta-ol (MNXM2619) + formate (MNXM39) + 3 NADP(+) (MNXM5) = obtusifoliol (MNXM732526) + 3 O2 (MNXM735438) + 3 NADPH (MNXM738702)
Not balanced or not checked.
Compounds:
- 4alpha-methyl-5alpha-ergosta-8,14,24(28)-trien-3beta-ol (MNXM2619; chebi:30109), C29H46O, charge 0, SMILES C=C(CC[C@@H](C)[C@H]1CC=C2C3=C(CC[C@@]21C)[C@@]1(C)CC[C@H](O)[C@@H](C)[C@@H]1CC3)C(C)C
- formate (MNXM39; chebi:15740), CHO2, charge -1, SMILES [H]C(=O)[O-]
- NADP(+) (MNXM5; chebi:58349), C21H25N7O17P3, charge -3, SMILES NC(=O)C1=CC=C[N+]([C@@H]2O[C@H](COP(=O)([O-])OP(=O)([O-])OC[C@H]3O[C@@H](N4C=NC5=C4N=CN=C5N)[C@H](OP(=O)([O-])[O-])[C@@H]3O)[C@@H](O)[C@H]2O)=C1
- obtusifoliol (MNXM732526; chebi:17791), C30H50O, charge 0, SMILES C=C(CC[C@@H](C)[C@H]1CC[C@@]2(C)C3=C(CC[C@]12C)[C@@]1(C)CC[C@H](O)[C@@H](C)[C@@H]1CC3)C(C)C
- O2 (MNXM735438; chebi:15379), O2, charge 0, SMILES O=O
- NADPH (MNXM738702; chebi:57783), C21H26N7O17P3, charge -4, SMILES NC(=O)C1=CN([C@@H]2O[C@H](COP(=O)([O-])OP(=O)([O-])OC[C@H]3O[C@@H](N4C=NC5=C4N=CN=C5N)[C@H](OP(=O)([O-])[O-])[C@@H]3O)[C@@H](O)[C@H]2O)C=CC1
EC numbers: 1.14.13.70 (Transferred entry: 1.14.14.154)

The same reaction in each source database:
- ModelSEED rxn30557 (1.14.13.70-RXN; reac_11): 3 NADPH + 3 O2 + Obtusifoliol = 3 NADP + Formate + delta8,14 -Sterol
